Koduru2022 - Lactobacillus plantarum JDM1 (BioModels MODEL2210190007): Molybdenum cofactor biosynthesis
Organism: Lactiplantibacillus plantarum JDM1
4 reactions and 7 genes.

reaction | equation | compartment | EC | gene rule | PMID
PZS: precursor Z synthase | GTP -> Precursor Z in molybdenum cofactor biosynthesis + Diphosphate | cytosol | - | COBRAProtein645 and COBRAProtein646 | -
MPTS: molybdopterin synthase | 2 MPT synthase sulfurylated small subunit (MoaD-SH) + Precursor Z in molybdenum cofactor biosynthesis + H2O -> 2 MPT synthase small subunit MoaD + molybdopterin + 3 H+ | cytosol | 2.8.1.12 | COBRAProtein491 and COBRAProtein498 | -
MOCOS: molybdenum cofactor synthase | molybdopterin <-> Molybdenum cofactor | cytosol | - | COBRAProtein497 | -
MGDS: Molybdopterin guanine dinucleotide synthase | Molybdenum cofactor + GTP + H+ -> moldybdopterin guanine dinucleotide + H2O + Diphosphate | cytosol | - | COBRAProtein482 and COBRAProtein483 | -